SynGO synapse annotation of Notch1
Organism: Mus musculus
Type: Gene Ontology causal activity model
Rationale: Authors use hippocampal slices to measure electrophysiological properties of Notch1 CA1 cKO neurons. Using field recordings, authors find that LTP and LTD, measured at CA3->CA1 connections, were reduced in slices where Notch1 is selectively removed in CA1 neurons. On the other hand, in these conditions there is no presynaptic defect, as authors find that basal transmission was the same for mutants and controls (Figure 4G), and paired-pulse facilitation (Figure 4H).. Experimental description: from M&M: "All mice were maintained in accordance with the Institutional" ...
Gene products: Notch1

Annotated activities:
1. activity of Notch1 [PMID 21315255]
   part of: chemical synaptic transmission, postsynaptic (occurs in Schaffer collateral - CA1 synapse) [PMID 21315255]